DPP1 (SGD:S000002692)
GO-CAM causal activity model. Organism: Saccharomyces cerevisiae S288C.

Annotated activities:
- DPP1 has diacylglycerol diphosphate phosphatase activity [direct assay: PMID 8567632]
- DPP1 acts in phospholipid metabolic process [mutant phenotype: PMID 10329682]
- DPP1 has phosphatidate phosphatase activity [direct assay: PMID 10329682]
Other statements:
- DPP1 (located in fungal-type vacuole membrane) [high throughput direct assay: PMID 26928762]